glucosaminic acid
Homo sapiens, Comparative Toxicogenomics Database, MeSH C035547

Effects on cell and tissue processes:
- [sodium arsenite affects amino acid metabolic process] which results in decreased abundance of glucosaminic acid, in Hep G2 Cells (PMID 38734222)
- [Ribavirin affects carbohydrate metabolic process] which results in increased abundance of glucosaminic acid, in Lung, Cell Line, Tumor (PMID 36529159)
